L-threonine degradation via oxydo-reductase pathway in Aeromonas salmonicida (strain A449)

Class: Amino-acid degradation

Sub-pathway: glycine from L-threonine
Step 1 of 2: L-threonine 3-dehydrogenase, gene tdh (ASA_0090), UniProt A4SHB7, EC 1.1.1.103
  L-threonine + NAD(+) = (2S)-2-amino-3-oxobutanoate + NADH + H(+) [RHEA:13161]
  Cofactors: Zn(2+)
  Location: Cytoplasm
  Evidence for the pathway: by sequence model
